pax2 and zbtb26 role in thyroid gland development in Xenopus
Organism: Xenopus laevis
Type: Gene Ontology causal activity model

Activities:
1. activity of zbtb26.L [PMID 34946811]
   is causally upstream of or within thyroid gland development [PMID 34946811]

2. activity of pax2.L [PMID 34946811]
   is causally upstream of or within thyroid gland development [PMID 34946811]
Other statements:
- molecular_function
- pax2.L
- thyroid gland development

Gene products: pax2.L, zbtb26.L